Pathway figure: Unique molecular profile of exosomes derived from primary human proximal tubular epithelial cells under diseased conditions
Paper: Unique molecular profile of exosomes derived from primary human proximal tubular epithelial cells under diseased conditions. Xiangju Wang, et al. J Extracell Vesicles. 2017;6(1):1314073. PMC5405564, Figure 6
Candidate Homo sapiens genes, from OCR of the figure and alias matching: PRKAR2A, LOXL2, PDGFA, PRKACG, NFKB1, PRKAR2B, REL, RELA, THBS3, NFKB2, THBS1, MAPK8, MAPK11, THBS4, PDGFD, PRKACA, RELB, MAPK10, MAPK13, MAPK12, MARK1, MAP2K1, MAP2K2, MAPK14, PDGFC, PRKACB, CD3E, MAPK1, MAPK3, PDGFB, PLEC, APOA2, CLU, HSPG2, CD247, CD3D, TF, TGFB1, TGFB2, TGFB3, COMP, THBS2, AKT2, FN1, C3, VEGFD, PGF, MAPK9, APOA1, APOE, AKT3, AKT1, DYNC1H1, CD3G, ALB, CCT8, VEGFC, LAMA3, PRKAR1A, VEGFB, FASN, CGA, PRKAR1B, FGG, VEGFA, FGB, FSHB, FGA

Caption: Eleven out of the 12 significantly differentially expressed exosomal proteins, derived from the inflammatory culture conditions compared to the normal culture conditions, associate with a cell to cell signalling/inflammatory response pathway identified by the Networks function of IPA. The colour intensity indicates amount of up-regulation within the network. Proteins highlighted in bold within the data table are the 11 significantly differentially expressed exosomal proteins.
